PHOSPHO1 (Homo sapiens): relations recorded in PathBank
Pathway Commons derived these pairs by rule from the database's reactions. Any PMIDs belong to those reactions, and may not test the pair.

PHOSPHO1 catalyses a step that precedes the step catalysed by CHDH [PMID 15175005, 23906661].